RHEA:62140: dTMP + GTP = dTDP + GDP

Participants:
- dTMP [dTMP(2−)]: CHEBI:63528; formula C10H13N2O8P, charge -2; SMILES Cc1cn([C@H]2C[C@H](O)[C@@H](COP(=O)([O-])[O-])O2)c(=O)[nH]c1=O
- GTP [GTP(4−)]: CHEBI:37565; formula C10H12N5O14P3, charge -4; SMILES Nc1nc2c(ncn2[C@@H]2O[C@H](COP(=O)([O-])OP(=O)([O-])OP(=O)([O-])[O-])[C@@H](O)[C@H]2O)c(=O)[nH]1
- dTDP [dTDP(3−)]: CHEBI:58369; formula C10H13N2O11P2, charge -3; SMILES Cc1cn([C@H]2C[C@H](O)[C@@H](COP(=O)([O-])OP(=O)([O-])[O-])O2)c(=O)[nH]c1=O
- GDP [GDP(3−)]: CHEBI:58189; formula C10H12N5O11P2, charge -3; SMILES Nc1nc2c(ncn2[C@@H]2O[C@H](COP(=O)([O-])OP(=O)([O-])[O-])[C@@H](O)[C@H]2O)c(=O)[nH]1
Reaction SMILES (left to right): CC1=CN([C@H]2C[C@H](O)[C@@H](COP(=O)([O-])[O-])O2)C(=O)NC1=O.NC1=NC2=C(N=CN2[C@@H]2O[C@H](COP(=O)([O-])OP(=O)([O-])OP(=O)([O-])[O-])[C@@H](O)[C@H]2O)C(=O)N1>>CC1=CN([C@H]2C[C@H](O)[C@@H](COP(=O)([O-])OP(=O)([O-])[O-])O2)C(=O)NC1=O.NC1=NC2=C(N=CN2[C@@H]2O[C@H](COP(=O)([O-])OP(=O)([O-])[O-])[C@@H](O)[C@H]2O)C(=O)N1
Status: approved, chemically balanced.
Gene Ontology function: GO:0106369 deoxynucleoside phosphate kinase activity, GTP as phosphate donor
Cross-references: MetaCyc RXN-17141
Specific form of: a 2'-deoxyribonucleoside 5'-phosphate + GTP = a 2'-deoxyribonucleoside 5'-diphosphate + GDP (RHEA:62124)

Enzymes curated in Swiss-Prot (1 proteins, 1 organisms):
- Escherichia phage T7 (Bacteriophage T7): 1.7, Nucleotide kinase gp1.7 (P03781; physiological direction left-to-right; experimental; PMID:20497505)

Literature: PMID:38518117, PMID:20497505
